Relations of Homo sapiens thiocyanate in HumanCyc, through Pathway Commons
Pathway Commons derived these pairs by rule from the database's reactions. Any PMIDs belong to those reactions, and may not test the pair.

thiocyanate is used to produce isothiocyanate.